# The Sar TMS10 Membrane Protein (S10MP) Family (TC 9.B.442)

Transporter Classification Database family. Class 9: Incompletely Characterized Transport Systems; subclass 9.B: Putative transport proteins.

The Sar TMS10 Membrane Protein (S10MP) Family

These proteins are membrane associated with about 10 - 12 TMSs. They seem to be primarily localized to organisms of the Sar Class of eukaryotes. They may be related to the MFS (TC# 2.A.1).